Reaction: Phosphate + 4-Aminopyrazolo[3,4-d]pyrimidine 5'-deoxyriboside <-> 5-Deoxy-D-ribose 1-phosphate + 4-Aminopyrazolo[3,4-d]pyrimidine (SABIO-RK)

Homo sapiens: S-methyl-5'-thioadenosine phosphorylase (EC 2.4.2.28), MTAP (Q13126). Source: Purification and characterization of 5'-deoxy-5'-methylthioadenosine (MTA) phosphorylase from human liver (PMID 1903946).
  - Phosphate + 4-Aminopyrazolo[3,4-d]pyrimidine 5'-deoxyriboside => 4-Aminopyrazolo[3,4-d]pyrimidine + 5-Deoxy-D-ribose 1-phosphate; tissue liver; rate law Inhibition; pH 7.4, 37 °C; Ki(4-Aminopyrazolo[3,4-d]pyrimidine 5'-deoxyriboside) 0.000167 ± 1.9e-05 M